MNXR165237: reaction in the MetaNetX namespace

Reaction: glycyl group (MNXM105413) + a protein with LAXT carboxyl end attached to a pentaglycine cross-bridge of peptidoglycan (MNXM1096830) = a protein with LAXTG motif (MNXM1096831) + a pentaglycine cross-bridge of peptidoglycan (MNXM11169) + H2O (WATER)
Not balanced or not checked.
EC numbers: 3.4.22.M1

The same reaction in each source database:
- MetaCyc RXN-21068: a protein with LAXTG motif + H2O + a pentaglycine cross-bridge of peptidoglycan => a protein with LAXT carboxyl end attached to a pentaglycine cross-bridge of peptidoglycan + a peptide with an N-terminal glycine
